Relations of Homo sapiens MDH1B in Comparative Toxicogenomics Database, through Pathway Commons
Pathway Commons computed the links between genes from records about chemicals. Many just mean that two genes share a chemical or a treatment in the cited papers.

MDH1B is affected by CGP 52608 [PMID 28238834]; Gold [PMID 28433809, 36057382]; N(alpha)-methyl-L-tryptophan [PMID 31054353]; butanal [PMID 26079696]; cisplatin [PMID 27392435]; methylmercury chloride [PMID 28001369]; poly(ethylene imine) [PMID 28433809]; sodium arsenite [PMID 25879800]; sunitinib [PMID 31533062]; valproic acid [PMID 23179753, 24383497, 25979313, 28001369]; vorinostat [PMID 27188386].
MDH1B is in a complex with RORA.